Organism: Rattus norvegicus
Source: CORUM
Cell line: Brain
Purification: experimental
Reference: PMID 8557845

Subunits (3):
- Gabrg2 (gamma-aminobutyric acid type A receptor subunit gamma 2): Gamma-aminobutyric acid receptor subunit gamma-2
- Gabra1 (gamma-aminobutyric acid type A receptor subunit alpha 1): Gamma-aminobutyric acid receptor subunit alpha-1
- Gabra2 (gamma-aminobutyric acid type A receptor subunit alpha 2): Gamma-aminobutyric acid receptor subunit alpha-2

Complex: GABA-A receptor (Gabra1, Gabra2, Gabrg2)
Functions: GABA-A receptor activity
